Equation: dTDP-alpha-D-fucose = dTDP-alpha-D-fucofuranose
Left side:
- dTDP-alpha-D-fucose [dTDP-α-D-fucose(2−)]: CHEBI:73933; formula C16H24N2O15P2, charge -2; SMILES Cc1cn([C@H]2C[C@H](O)[C@@H](COP(=O)([O-])OP(=O)([O-])O[C@H]3O[C@H](C)[C@H](O)[C@H](O)[C@H]3O)O2)c(=O)[nH]c1=O
Right side:
- dTDP-alpha-D-fucofuranose [dTDP-α-D-fucofuranose(2−)]: CHEBI:76275; formula C16H24N2O15P2, charge -2; SMILES Cc1cn([C@H]2C[C@H](O)[C@@H](COP(=O)([O-])OP(=O)([O-])O[C@H]3O[C@@H]([C@@H](C)O)[C@H](O)[C@H]3O)O2)c(=O)[nH]c1=O
Reaction SMILES (left to right): CC1=CN([C@H]2C[C@H](O)[C@@H](COP(=O)([O-])OP(=O)([O-])O[C@H]3O[C@H](C)[C@H](O)[C@H](O)[C@H]3O)O2)C(=O)NC1=O>>[H][C@@]1([C@@H](C)O)O[C@H](OP(=O)([O-])OP(=O)([O-])OC[C@H]2O[C@@H](N3C=C(C)C(=O)NC3=O)C[C@@H]2O)[C@H](O)[C@H]1O
Status: approved, chemically balanced.

Enzymes curated in Swiss-Prot (1 proteins, 1 organisms):
- Escherichia coli: fcf2 (Q6E7F1; experimental; PMID:19019146)

Literature: PMID:19019146

Enzyme classification: EC 5.4.99.59, dTDP-fucopyranose mutase
Cross-references: KEGG R10536; MetaCyc RXN-14533
Rhea entry RHEA:36815.
